ALDH1A1 pathway
Inflammatory Pathways in Parkinson's Disease; A BNE Microarray Study. Pascal. F. Durrenberger, et al. Parkinsons Dis. 2012;2012:214714. PMC3324922, F3

ALDH1A1 pathway. This graph shows all genes from our dataset (except SNCA) known to interact with ALDH1A1. In blue represent genes that are downregulated, in yellow genes that are upregulated and in grey genes not significantly dysregulated but important for the pathway. Line in purple represent binding between two molecules and an arrow with a positive sign represent a positive regulation.

Automatic matches of the figure's words to Homo sapiens gene names (unchecked): FZD9, FRAT1, CDH1, LEF1, CTNNB1, JUP, GSK3B, SNCAIP, DVL2, AR, NR4A2, TH, SMAD6, FOS, KCNB1, SLC6A3, SLC18A2, PITX3, DRD2
